NTE1 (SGD:S000004524)
Organism: Saccharomyces cerevisiae S288C
Type: Gene Ontology causal activity model

Annotated activities:
- NTE1 acts in regulation of phospholipid biosynthetic process [mutant phenotype: PMID 19841481]
- NTE1 acts in phosphatidylcholine catabolic process [mutant phenotype: PMID 15044461]
- NTE1 has phosphatidylcholine lysophospholipase A1 activity [direct assay: PMID 15044461]
Other statements:
- NTE1 (located in endoplasmic reticulum) [high throughput direct assay: PMID 26928762]